Targets of the tumor suppressor gene miR-200 in regulation of the epithelial-mesenchymal transition in cancer
Targets of the tumor suppressor gene miR-200 in regulation of the epithelial-mesenchymal transition in cancer. Mark J. Schliekelman, et al. Cancer Res. ;71(24):7670-7682. PMC3419137, F3

A. The most significant network from Ingenuity Pathway Analysis for upregulated proteins in the conditioned media shows evidence of TGFβ-1 regulation. B. Network analysis of upregulated proteins combined from conditioned media, cell surface and total cell extracts reveals a stronger and more significant node than from the individual compartments C. Proteins directly interacting with and regulating TGFβ-1. Network objects colored red indicate upregulation and green objects indicate downregulation. D. Western blots comparing protein expression in epithelial and mesenchymal NSCLC cell lines. E. Microenvironment related proteins downregulated with miR-200 expression.

Candidate Homo sapiens genes, from OCR of the figure and alias matching: FETUB, ADAM12, BMP4, LGALS3BP, ADAM15, SERPINE1, EPDR1, ADAMTS15, CST3, NID1, CTSA, CDH2, CTSH, SERPINH1, SPON2, CTSL, ECM1, CTSZ, FBLN1, GGH, FN1, SPARC, TINAGL1
